a 1-acyl-sn-glycero-3-phosphocholine + H2O = a 1-acyl-sn-glycerol + phosphocholine + H(+)
Rhea reaction RHEA:44720

Left side:
- a 1-acyl-sn-glycero-3-phosphocholine [1-O-acyl-sn-glycero-3-phosphocholine]: CHEBI:58168; formula C9H19NO7PR, charge 0; SMILES [1*]C(=O)OC[C@@H](O)COP(=O)([O-])OCC[N+](C)(C)C
- H2O [water]: CHEBI:15377; formula H2O, charge 0; SMILES O
Right side:
- a 1-acyl-sn-glycerol [1-acyl-sn-glycerol]: CHEBI:64683; formula C4H7O4R, charge 0; SMILES *C(=O)OC[C@@H](O)CO
- phosphocholine [choline phosphate(1−)]: CHEBI:295975; formula C5H13NO4P, charge -1; SMILES C[N+](C)(C)CCOP(=O)([O-])[O-]
- H(+) [hydron]: CHEBI:15378; formula H, charge 1; SMILES [H+]
Reaction SMILES (left to right): [1*]C(=O)OC[C@@H](O)COP(=O)([O-])OCC[N+](C)(C)C.[H]O[H]>>*C(=O)OC[C@@H](O)CO.C[N+](C)(C)CCOP(=O)([O-])[O-].[H+]
Status: approved, chemically balanced.
General form of 4 reaction(s):
- 1-tetradecanoyl-sn-glycero-3-phosphocholine + H2O = 1-tetradecanoyl-sn-glycerol + phosphocholine + H(+) (RHEA:40999)
- 1-(9Z-octadecenoyl)-sn-glycero-3-phosphocholine + H2O = 1-(9Z-octadecenoyl)-sn-glycerol + phosphocholine + H(+) (RHEA:41091)
- 1-hexadecanoyl-sn-glycero-3-phosphocholine + H2O = 1-hexadecanoyl-sn-glycerol + phosphocholine + H(+) (RHEA:41119)
- 1-dodecanoyl-sn-glycero-3-phosphocholine + H2O = 1-dodecanoyl-sn-glycerol + phosphocholine + H(+) (RHEA:41127)

Enzymes curated in Swiss-Prot (8 proteins, 8 organisms):
- Bos taurus (Bovine): ENPP6, Glycerophosphocholine choline phosphodiesterase ENPP6 (F1N5C8; physiological direction left-to-right; experimental; PMID:23161088)
- Homo sapiens (Human): ENPP6, Glycerophosphocholine cholinephosphodiesterase ENPP6 (Q6UWR7; physiological direction left-to-right; experimental; PMID:15788404)
- Mus musculus (Mouse): Enpp6, Glycerophosphocholine cholinephosphodiesterase ENPP6 (Q8BGN3; physiological direction left-to-right; experimental; PMID:15788404)
- Danio rerio (Zebrafish) (Brachydanio rerio): enpp6, Glycerophosphocholine cholinephosphodiesterase ENPP6 (Q5BKW7; physiological direction left-to-right; by similarity)
- Pongo abelii (Sumatran orangutan) (Pongo pygmaeus abelii): ENPP6, Glycerophosphocholine cholinephosphodiesterase ENPP6 (Q5RB45; physiological direction left-to-right; by similarity)
- Rattus norvegicus (Rat): Enpp6, Glycerophosphocholine cholinephosphodiesterase ENPP6 (B0BND0; physiological direction left-to-right; by similarity)
- Sus scrofa (Pig): ENPP6, Glycerophosphocholine cholinephosphodiesterase ENPP6 (Q58D68; physiological direction left-to-right; by similarity)
- Xenopus laevis (African clawed frog): enpp6, Glycerophosphocholine cholinephosphodiesterase ENPP6 (Q6DDP3; physiological direction left-to-right; by similarity)

Literature: PMID:15788404
